Many functions of promyelocytic leukemia nuclear bodies and PML as a negative regulator of the PI3-kinase/Akt/mTOR pathway
The role of PML in hematopoietic and leukemic stem cell maintenance. Fumio Nakahara, et al. Int J Hematol. ;100(1):18-26. PMC4096053, F2

The many functions of promyelocytic leukemia nuclear bodies and PML as a negative regulator of the PI3-kinase/Akt/mTOR pathway. a Promyelocytic leukemia nuclear bodies (PML-NBs) regulate diverse cellular functions, including the DNA-damage response, by storing and releasing checkpoint proteins and repair proteins following DNA damage; metabolism necessary for stem cell maintenance; cellular apoptosis and senescence; and angiogenesis. PML-NBs orchestrate these many functions through post-translational modification of proteins, including sumoylation, acetylation and phosphorylation; regulation of nuclear activities, such as transcription and chromatin organization; and the identification and storage of proteins. b Aberrant activation of the PI3-kinase/Akt/mTOR pathway leads to the depletion of HSCs, which enter the cell cycle and are quickly exhausted. This pathway is negatively regulated by nuclear PML at several levels. PML maintains the PTEN tumor suppressor in the nucleus and inactivates phosphorylated AKT by recruiting an Akt phosphatase. PML also suppresses mTOR by inhibiting its association with Rheb, through physical interaction and accumulation of mTOR in the nucleus. Rheb, Ras homolog enriched in brain; TSC, tuberous sclerosis complex

Possible Homo sapiens genes, matched automatically to the figure's text: PML, PTEN, RHEB, TSC1, MTOR, TSC2
